Kinetic measurements of one enzymatic reaction
Campylobacter jejuni: cytidine diphosphoramidate kinase (EC 2.7.1.224), Cj1415c (Q0P8J9). Source: Cytidine Diphosphoramidate Kinase: An Enzyme Required for the Biosynthesis of the O-Methyl Phosphoramidate Modification in the Capsular Polysaccharides of Campylobacter jejuni (PMID 29578334).
  forward direction

Reaction: ATP + CDP <-> ADP + Cytidine 3'-phospho-5'-diphosphate (SABIO-RK)